# Heme <=> Cytochrome a
KEGG reaction R00312

[Equation]
Heme <=> Cytochrome a

[Compounds]
* Heme (C00032, C34H32FeN4O4)
* Cytochrome a (C05783)

[Pathways]
* Porphyrin metabolism (map00860)
